# HypR regulon

Organism: Shewanella sediminis HAW-EB3
Source: RegPrecise 3
Regulator type: Transcription factor
Regulation mode: activator (repressor)
Size: 12 genes in 8 operons
Method: comparative genomics reconstruction; positions are relative to the first gene's start codon

Regulated operons:
- COG2423. Site: ACTGTATCCAAA at -31 (score 4.3). Genes: COG2423 (Ssed_3503): Predicted ornithine cyclodeaminase, mu-crystallin homolog.
- colA1. Site: ATTGTATACAAA at -35 (score 5.4). Genes: colA1 (Ssed_3300): Microbial collagenase, secreted (EC 3.4.24.3).
- colA2. Site: ATTGTATGCAAA at -28 (score 4.9). Genes: colA2 (Ssed_0039): Microbial collagenase, secreted (EC 3.4.24.3).
- pdtP. Site: AGTGTATACAAT at -25 (score 4.7). Genes: pdtP (Ssed_2005): Predicted proline dipeptide/tripeptide permease, MFS family.
- putA. Sites: TGAGTATACAAT at -247 (score 4.1); ATTGTATACAAA at -110 (score 5.4). Genes: putA (Ssed_3846): Proline dehydrogenase (EC 1.5.99.8) (Proline oxidase) / Delta-1-pyrroline-5-carboxylate dehydrogenase (EC 1.5.1.12).
- ampP. Site: AAAGTATACAAA at -126 (score 4.2). Genes: ampP (Ssed_1782): Xaa-Pro aminopeptidase (EC 3.4.11.9).
- hypE2-hypO. Sites: ATTGTATACAAT at -105 (score 5.3); ATTGCATACAAA at -32 (score 4.9). Genes: hypE2 (Ssed_1763): Proline racemase /4-hydroxyproline epimerase (EC 5.1.1.8); hypO (Ssed_1764): D-amino acid dehydrogenase (EC 1.4.99.1) family protein in hydroxy-L-proline catabolic cluster.
- hypD-hypE-hypH-hypR. Sites: TTTGTATGCAAT at -171 (score 4.9); ATTGTATACAAT at -98 (score 5.3). Genes: hypD (Ssed_1762): 1-pyrroline-4-hydroxy-2-carboxylate deaminase (EC 3.5.4.22); hypE (Ssed_1761): Proline racemase / 4-hydroxyproline epimerase (EC 5.1.1.8); hypH (Ssed_1760): Ketoglutarate semialdehyde dehydrogenase (EC 1.2.1.26) # hydroxy-L-proline-inducible; hypR (Ssed_1759): Predicted regulator for proline and hydroxyproline utilization, GntR family.

Biological process: Proline and 4-hydrohyproline utilization
Effector: Proline; 4-hydroxyproline
Regulator family: GntR/Others
Regulator locus tag: Ssed_1759
Regulog: HypR - Shewanellaceae
